Pathway figure: CFTR Proteostasis Interactors
Paper: Transcriptomic and Proteostasis Networks of CFTR and the Development of Small Molecule Modulators for the Treatment of Cystic Fibrosis Lung Disease. Matthew D. Strub, et al. Genes (Basel). 2020 May;11(5):546. PMC7288469, F4
Possible Homo sapiens genes, matched automatically to the figure's text: SYK, HSPB1, DNAJB12, DNAJC5, DNAJB1, SYVN1, DNAJA1, CFTR, SEC16A, DERL1, RNF185, RFFL, USP10, STX6, BECN1, DAB2, SIN3A

Caption: CFTR Proteostasis Interactors. Selected proteins active in the CFTR proteostasis pathway are shown. Octagons represent E3 ubiquitin ligases; trapezoids indicate kinases; circles represent chaperones; pentagons indicate deubiquitinases; co-chaperones and all other proteins are represented as squares; proteostasis modulators are represented as stars. Red arrows indicate degradation interactions; green arrows represent activation or maturation interactions; yellow arrows indicate that the protein can have degradative or activation interactions. In most cases, these proteins degrade Phe508del, while promoting wtCFTR maturation. Proteins shaded in purple primarily interact with co-factors or CFTR at the ER; orange at the cell surface; yellow at the Golgi apparatus. Proteins shaded in blue can interact with co-factors or CFTR at the ER or cell surface. Underlined proteins are primarily only found in the Phe508del proteostasis pathway, whereas italicized proteins are usually found in the wtCFTR pathway. Curved lines indicate that pyridostigmine and biperiden are believed to act by mimicking the transcriptional changes resulting from downregulation of SIN3A. Please note that the most common interactions and locations for each protein are shown. Some proteins are active at multiple locations.
